UTS2B: pathway-derived functional interactions
Reactome functional interaction network. Organism: Homo sapiens.

UTS2B is acted on by [catalysis, shared input] CYSLTR1, CYSLTR2.
UTS2B is functionally linked, without direction, to [same complex, shared input] GNA11, GNA14, GNA15, GNAQ, GNB1, GNG2, UTS2R.